JNK cascade ( PDGF signaling pathway )

Organism: Homo sapiens
Source: INOH (Pathway Commons 12) MI0030253; GO: JNK cascade (GO:0007254)

Steps in order:

Step 1: Phosphorylation reaction
Inputs: MKK4
Outputs: MKK4_p {phosphorylated}
Takes place in: cytosol
Catalyst: MEKK1_act
Where:
  MKK4: any of MAP2K4
  MKK4_p: any of MAP2K4
  MEKK1_act: any of MAP3K1
Followed by: step 2

Step 2: Phosphorylation reaction
Inputs: JNK1
Outputs: JNK1_p {phosphorylated}
Takes place in: cytosol
Catalyst: MKK4_p {phosphorylated}
Where:
  JNK1: any of MAPK8
  JNK1_p: any of MAPK8
Followed by: step 3

Step 3: Translocation
Inputs: JNK1_p {phosphorylated} [cytosol]
Outputs: JNK1_p {phosphorylated} [nucleus]
Followed by: step 4

Step 4: Phosphorylation reaction
Inputs: c-JUN
Outputs: c-JUN_p {phosphorylated}
Takes place in: nucleus
Catalyst: JNK1_p {phosphorylated}, JUN phosphorylation
Where:
  c-JUN: any of JUN
  c-JUN_p: any of JUN

Members (4): JUN, MAP2K4, MAP3K1, MAPK8